Wnt signaling pathway [04310]
Molecular Docking, Bioinformatic Analysis, and Experimental Verification for the Effect of Naringin on ADHD: Possible Inhibition of GSK-3β and HSP90. Hatem I. Mokhtar, et al. Pharmaceuticals (Basel). 2024 Nov;17(11). PMC11597433, F4

Wnt signaling pathway [04310]. The pathway was obtained from the KEGG database and shows that Wnt/β-catenin is involved in the nuclear translocation of β-catenin and the activation of target genes via TCF/LEF transcription factors, making this pathway crucial for the self-renewal of cells

Automatic matches of the figure's words to Homo sapiens gene names (unchecked): RNF43, NLK, NOTUM, CER1, LZTS2, LRP5, LRP6, APC, SMAD4, SIRT1, SOST, SMAD3, BAMBI, CCAR2, MCC
